Calcium-transporting ATPase 2 (PMC1, YGL006W, UniProt P38929); also called Vacuolar Ca(2+)-ATPase

Organism: Saccharomyces cerevisiae S288C
EC: 7.2.2.10
Location: Vacuole membrane; Multi-pass membrane protein
General function: Involved in nucleotide binding
Specific function: This magnesium-dependent enzyme catalyzes the hydrolysis of ATP coupled with the transport of calcium. Transports the calcium to the vacuole and participates in the control of the cytosolic free calcium

Metabolites
Adenosine triphosphate; Calcium(2+); water; phosphate; ADP

Gene Ontology
Component: cell part; membrane
Function: calcium-transporting ATPase activity; hydrolase activity; substrate-specific transmembrane transporter activity; ion transmembrane transporter activity; ATPase activity, coupled to transmembrane movement of ions; ATPase activity, coupled to transmembrane movement of ions, phosphorylative mechanism; hydrolase activity, acting on acid anhydrides; binding; hydrolase activity, acting on acid anhydrides, catalyzing transmembrane movement of substances; nucleoside binding; purine nucleoside binding; adenyl nucleotide binding; catalytic activity; adenyl ribonucleotide binding; ATP binding; cation transmembrane transporter activity; transporter activity; inorganic cation transmembrane transporter activity; transmembrane transporter activity; di-, tri-valent inorganic cation transmembrane transporter activity; calcium ion transmembrane transporter activity
Process: nucleobase, nucleoside, nucleotide and nucleic acid metabolic process; di-, tri-valent inorganic cation transport; nucleobase, nucleoside and nucleotide metabolic process; divalent metal ion transport; nucleoside phosphate metabolic process; calcium ion transport; nucleotide metabolic process; ion transport; purine nucleotide metabolic process; purine nucleotide biosynthetic process; cation transport; purine nucleoside triphosphate biosynthetic process; purine ribonucleoside triphosphate biosynthetic process; ATP biosynthetic process; metabolic process; nitrogen compound metabolic process; establishment of localization; cellular nitrogen compound metabolic process; transport

References
PMID 7507493, PMID 9169869, PMID 14562106